Network investigated in this work
Growth-uncoupled isoprenoid synthesis in Rhodobacter sphaeroides. Enrico Orsi, et al. Biotechnol Biofuels. 2020;13:123. PMC7359475, F1

Network investigated in this work. The metabolic map shows the steps involved in the biochemical conversion of glucose to isoprenoids. Isoprenoid biosynthesis can occur via the two orthogonal 2-C-methyl-d-erythritol 4-phosphate (MEP, blue arrows) and mevalonate (MVA, orange arrows) pathways. For the MEP pathway, the 1-deoxy-d-xylulose 5-phosphate reductoisomerase (dxr) gene is shown. This gene is targeted for inactivating the endogenous isoprenoid pathway. Both modules branch from the central metabolism and converge to isopentenyl-diphosphate (IPP) and dimethylallyl-diphosphate (DMAPP), which are the precursors of all isoprenoids. Moreover, the biosynthetic pathway of the storage compound poly-β-hydroxybutyrate (PHB) is included (box with red outline). This consists of two enzymatic reactions encoded by the genes phaB and phaC1 and phaC2 (both in green). The network includes also the schematic representation of the Krebs cycle, which includes conversion of 2-oxoglutarate (2-OXO) to succinyl-CoA. Eventually, accumulation of PYR or 2-OXO can result in their secretion in the medium (boxes with yellow and light-blue outline, respectively). Additionally, conversion of (R)-3hydroxybturyryl-CoA ((R)-3HB-CoA) to (R)-3HB can result in the secretion of the latter compound (box with purple outline). Other abbreviations: reduced flavodoxin (Fld), ferredoxin (Fd), red: reduced, ox: oxidized. GAP (glyceraldehyde-3-phosphate), PYR (pyruvate), CDP-ME (4-(cytidine 5′-diphospho)-2-C-methyl-d-erythritol), CDP-MEP (2-phospho-4-(cytidine 5′-diphospho)-2-C-methyl-d-erythritol), MEcPP (2-C-methyl-d-erythritol 2,4-cyclodiphosphate), Ac-CoA (acetyl-CoA), AA-CoA (acetoacetyl-CoA), HMG-CoA (S)-3-hydroxy-3-methylglutaryl-CoA), MVA-P ((R)-5-phosphomevalonate), MVA-PP ((R)-5-diphosphomevalonate)
